One subsystem of OptFlux repository model iSR432, a genome-scale metabolic model of an organism that the file does not name: 3 reactions.

1. ATPsynthase(fourprotonsforoneATP), EC 3.6.3.14
   ADP C10H12N5O10P2 [cytosol] + 4 H+ [extraorganism] + Phosphate [cytosol] <=> ATP C10H12N5O13P3 [cytosol] + 3 H+ [cytosol] + H2O [cytosol]

2. NADHdehydrogenase(ubiquinone-8), EC 1.6.5.3
   H+ + NADH + Ubiquinone-8 => NAD+ + Ubiquinol-8  (cytosol)

3. inorganicdiphosphatase, EC 3.6.1.1
   H2O + Diphosphate => H+ + 2 Phosphate  (cytosol)

Subsystem: Oxidative Phosphorylation